Pathway figure: Wnt/PCP pathway
Paper: Update of Wnt signaling in implantation and decidualization. Qian Zhang, et al. Reprod Med Biol. 2016 Apr;15(2):95-105. PMC5715847, Figure 2
Possible Homo sapiens genes, matched automatically to the figure's text: RHOA, RAC1, DAAM1, ROCK1, JUN

Caption: Wnt/PCP pathway. The Wnt/PCP signaling triggers activation of the small GTPases RhoA and Rac1, which further activate Rho kinase Rock1 and JUN kinase JNK, leading to actin polymerization and microtubule stabilization
